Disruption of the regulatory function of dopamine signaling components.
Key event 2379, AOP-Wiki

Level of organisation: Molecular
Downstream events: Increase, transcription of the dopamine transporter (SLC6A3) gene; Increase, transcription of the dopamine receptor (drd) gene.

Part of:
- Behavioral abnormalities due to increased expression of dopamine transporter and receptor-related genes (AOP 611, as molecular initiating event)